MNXR168535: reaction in the MetaNetX namespace

Reaction: 1-hexadecanoyl-sn-glycero-3-phospho-(1D-myo-inositol) + (9Z)-octadecenoate + H(+) = 1-hexadecanoyl-2-(9Z-octadecenoyl)-sn-glycero-3-phospho-(1D-myo-inositol) + H2O
Mass and charge balanced.
Compounds:
- 1-hexadecanoyl-sn-glycero-3-phospho-(1D-myo-inositol) (MNXM1104719; chebi:72833), C25H48O12P, charge -1, SMILES CCCCCCCCCCCCCCCC(=O)OC[C@@H](O)COP(=O)([O-])O[C@@H]1[C@H](O)[C@H](O)[C@@H](O)[C@H](O)[C@H]1O
- (9Z)-octadecenoate (MNXM1364393; chebi:30823), C18H33O2, charge -1, SMILES CCCCCCCC/C=C\CCCCCCCC(=O)[O-]
- H(+) (MNXM1; mnx:PROTON), H, charge 1, SMILES [H+]
- 1-hexadecanoyl-2-(9Z-octadecenoyl)-sn-glycero-3-phospho-(1D-myo-inositol) (MNXM1370752; chebi:72837), C43H80O13P, charge -1, SMILES CCCCCCCC/C=C\CCCCCCCC(=O)O[C@H](COC(=O)CCCCCCCCCCCCCCC)COP(=O)([O-])O[C@@H]1[C@H](O)[C@H](O)[C@@H](O)[C@H](O)[C@H]1O
- H2O (WATER; mnx:WATER), H2O, charge 0, SMILES [H]O[H]

The same reaction in each source database:
- Rhea 44528: 1-hexadecanoyl-2-(9Z-octadecenoyl)-sn-glycero-3-phospho-(1D-myo-inositol) + H2O = 1-hexadecanoyl-sn-glycero-3-phospho-(1D-myo-inositol) + (9Z)-octadecenoate + H(+)
